Fatty acid biosynthesis in Escherichia coli
Subsystem of Kim2021 - Development of a Genome-Scale Metabolic Model and Phenome Analysis of the Probiotic Escherichia coli Strain Nissle 1917 (BioModels BIOMD0000001062), a genome-scale metabolic model of Escherichia coli. It holds 18 reactions and 12 genes.
The model assigns no subsystems; reactions are grouped by the KEGG pathway of their KEGG reaction, so a group may be only a fragment of its pathway.

1. Acetyl-CoA carboxylase (ACCOAC), EC 6.4.1.2
   Acetyl-CoA + ATP + Bicarbonate => Malonyl CoA + ADP + H+ + Phosphate  (cytosol)
   Genes: accD and accB and accC and accA

2. Malonyl-CoA-ACP transacylase (MCOATA), EC 2.3.1.85, 2.3.1.86, 2.3.1.0, 2.3.1.39, 2.3.1.-
   Acyl carrier protein + Malonyl CoA <=> CoA + Malonyl-[acyl-carrier protein]  (cytosol)
   Genes: acpP and fabD

3. Beta-ketoacyl-ACP synthase (KAS14), EC 2.3.1.180, 2.3.1.85, 2.3.1.86, 2.3.1.179, 2.3.1.-, 2.3.1.41
   Acetyl-ACP + Malonyl-[acyl-carrier protein] + H+ => Acyl carrier protein + Acetoacetyl-ACP + CO2  (cytosol)
   Genes: fabB or fabF

4. Acetyl-CoA ACP transacylase (ACOATA), EC 2.3.1.180, 2.3.1.85, 2.3.1.86, 2.3.1.179, 2.3.1.-, 2.3.1.38, 2.3.1.41
   Acyl carrier protein + Acetyl-CoA <=> Acetyl-ACP + CoA  (cytosol)
   Genes: acpP and fabH

5. Beta-ketoacyl-ACP synthase (2) (KAS15), EC 2.3.1.180
   Acetyl-CoA + H+ + Malonyl-[acyl-carrier protein] => Acetoacetyl-ACP + CO2 + CoA  (cytosol)
   Genes: fabH

6. 3-oxoacyl-[acyl-carrier-protein] reductase (n-C12:0) (3OAR120), EC 2.3.1.86, 2.3.1.-, 2.3.1.85, 1.1.1.100
   3-Oxododecanoyl-[acyl-carrier protein] + H+ + NADPH <=> (R)-3-Hydroxydodecanoyl-[acyl-carrier protein] + NADP+  (cytosol)
   Genes: fabG

7. 3-hydroxyacyl-[acyl-carrier-protein] dehydratase (n-C12:0) (3HAD120), EC 2.3.1.85, 4.2.1.58, 4.2.1.60, 2.3.1.86, 4.2.1.61, 4.2.1.59, 2.3.1.-
   (R)-3-Hydroxydodecanoyl-[acyl-carrier protein] => Trans-Dodec-2-enoyl-[acyl-carrier protein] + H2O  (cytosol)
   Genes: fabZ or fabA

8. 3-oxoacyl-[acyl-carrier-protein] reductase (n-C14:0) (3OAR140), EC 2.3.1.86, 2.3.1.-, 2.3.1.85, 1.1.1.100
   3-Oxotetradecanoyl-[acyl-carrier protein] + H+ + NADPH <=> (R)-3-Hydroxytetradecanoyl-[acyl-carrier protein] + NADP+  (cytosol)
   Genes: fabG

9. 3-hydroxyacyl-[acyl-carrier-protein] dehydratase (n-C14:0) (3HAD140), EC 2.3.1.85, 2.3.1.86, 4.2.1.61, 4.2.1.59, 2.3.1.-
   (R)-3-Hydroxytetradecanoyl-[acyl-carrier protein] => H2O + Trans-Tetradec-2-enoyl-[acyl-carrier protein]  (cytosol)
   Genes: fabA or fabZ

10. 3-oxoacyl-[acyl-carrier-protein] reductase (n-C16:0) (3OAR160), EC 2.3.1.86, 2.3.1.-, 2.3.1.85, 1.1.1.100
   3-Oxohexadecanoyl-[acyl-carrier protein] + H+ + NADPH <=> R-3-hydroxypalmitoyl-[acyl-carrier protein] + NADP+  (cytosol)
   Genes: fabG

11. 3-hydroxyacyl-[acyl-carrier-protein] dehydratase (n-C16:0) (3HAD160), EC 2.3.1.85, 2.3.1.86, 4.2.1.61, 4.2.1.59, 2.3.1.-
   R-3-hydroxypalmitoyl-[acyl-carrier protein] => H2O + Trans-Hexadec-2-enoyl-[acyl-carrier protein]  (cytosol)
   Genes: fabA or fabZ

12. 3-oxoacyl-[acyl-carrier-protein] reductase (n-C6:0) (3OAR60), EC 2.3.1.86, 2.3.1.-, 2.3.1.85, 1.1.1.100
   3-Oxohexanoyl-[acyl-carrier protein] + H+ + NADPH <=> (R)-3-Hydroxyhexanoyl-[acyl-carrier protein] + NADP+  (cytosol)
   Genes: fabG

13. 3-hydroxyacyl-[acyl-carrier-protein] dehydratase (n-C6:0) (3HAD60), EC 2.3.1.85, 4.2.1.58, 2.3.1.86, 4.2.1.59, 2.3.1.-
   (R)-3-Hydroxyhexanoyl-[acyl-carrier protein] => Trans-Hex-2-enoyl-[acyl-carrier protein] + H2O  (cytosol)
   Genes: fabA or fabZ

14. 3-oxoacyl-[acyl-carrier-protein] reductase (n-C8:0) (3OAR80), EC 2.3.1.86, 2.3.1.-, 2.3.1.85, 1.1.1.100
   3-Oxooctanoyl-[acyl-carrier protein] + H+ + NADPH <=> (R)-3-Hydroxyoctanoyl-[acyl-carrier protein] + NADP+  (cytosol)
   Genes: fabG

15. 3-hydroxyacyl-[acyl-carrier-protein] dehydratase (n-C8:0) (3HAD80), EC 2.3.1.85, 4.2.1.58, 2.3.1.86, 4.2.1.61, 4.2.1.59, 2.3.1.-
   (R)-3-Hydroxyoctanoyl-[acyl-carrier protein] => Trans-Oct-2-enoyl-[acyl-carrier protein] + H2O  (cytosol)
   Genes: fabA or fabZ

16. 3-oxoacyl-[acyl-carrier-protein] reductase (n-C10:0) (3OAR100), EC 2.3.1.86, 2.3.1.-, 2.3.1.85, 1.1.1.100
   3-Oxodecanoyl-[acyl-carrier protein] + H+ + NADPH <=> (R)-3-Hydroxydecanoyl-[acyl-carrier protein] + NADP+  (cytosol)
   Genes: fabG

17. 3-hydroxyacyl-[acyl-carrier-protein] dehydratase (n-C10:0) (3HAD100), EC 2.3.1.85, 4.2.1.58, 4.2.1.60, 2.3.1.86, 4.2.1.61, 4.2.1.59, 2.3.1.-
   (R)-3-Hydroxydecanoyl-[acyl-carrier protein] => H2O + Trans-Dec-2-enoyl-[acyl-carrier protein]  (cytosol)
   Genes: fabA or fabZ

18. 3-hydroxyacyl-[acyl-carrier-protein] dehydratase (n-C18:0) (3HAD180), EC 4.2.1.61, 4.2.1.-, 2.3.1.-
   (R)-3-Hydroxyoctadecanoyl-[acyl-carrier protein] => H2O + Trans-octadec-2-enoyl-[acyl-carrier protein]  (cytosol)
   Genes: fabA or fabZ